TERF1: innate immunity interactions
Curated in InnateDB. Organism: Homo sapiens.

PINX1 interacts with TERF1 (physical association). affinity chromatography technology, PMID 11701125; two hybrid, PMID 11701125; coimmunoprecipitation, PMID 11701125; affinity chromatography technology, PMID 19164295; anti bait coimmunoprecipitation, epithelial cell, cervical cancer cell line, PMID 11701125; pull down, epithelial cell, cervical cancer cell line, PMID 11701125
TERF1 interacts with TNKS (physical association). pull down, PMID 10988299; affinity chromatography technology, PMID 20811636; affinity chromatography technology, PMID 11739745; affinity chromatography technology, PMID 22645305; affinity chromatography technology, PMID 15133513; affinity chromatography technology, PMID 23583392; anti tag coimmunoprecipitation, PMID 20696165